Olfr1423 (MGI:MGI:3031257)
Organism: Mus musculus
Type: Gene Ontology causal activity model

Annotated activities:
- Or4d11 acts causally upstream of or within G protein-coupled receptor signaling pathway [sequence alignment: PMID 14611657]
- Or4d11 acts causally upstream of or within sensory perception of smell [sequence alignment: PMID 14611657]
- Or4d11 has olfactory receptor activity [sequence alignment: PMID 14611657]
Other statements:
- Or4d11 (located in membrane) [sequence alignment: PMID 14611657]